PedR regulon
Microcystis aeruginosa NIES-843, RegPrecise 3

Biological process: Photosynthesis; Carbon fixation
Effector: Trx, thioredoxin protein
Regulator family: LuxR
Regulator locus tag: MAE_54580
Regulog: PedR - Cyanobacteria
Regulator type: Transcription factor
Regulation mode: repressor (activator)
Size: 4 genes in 4 operons
Method: comparative genomics reconstruction; positions are relative to the first gene's start codon

Regulated operons:
- chlL. Site: AAGTAAATGTATAA at -223 (score 3.6). Genes: chlL (MAE_16230): Light-independent protochlorophyllide reductase iron-sulfur ATP-binding protein.
- pedR. Site: AAGTAAATATACGA at -28 (score 4.7). Genes: pedR (MAE_54580): Thioredoxin status sensitive transcription regulator, LuxR family.
- ndhD2. Site: AGGTATTTTTTCTT at -20 (score 4.2). Genes: ndhD2 (MAE_42210): NADH dehydrogenase subunit.
- chlB. Site: AAGCAAAATTACCG at -319 (score 4.5). Genes: chlB (MAE_53860): Light-independent protochlorophyllide reductase subunit B.
